Caption: Integrating elements of the rBOX pathway into polyketide biosynthesis in one of two approaches: (1) through condensation of rBOX pathway products with malonyl-CoA using polyketide synthases (PKSs) or (2) through synthesis of polyketide backbones in a PKS-independent manner by using polyketoacyl-CoA thiolase (PKT).
Paper: Reverse β-oxidation pathways for efficient chemical production. Katia Tarasava, et al. J Ind Microbiol Biotechnol. 2022 Mar;49(2):kuac003. PMC9118988, F4
Pathway figure: Reverse Beta-oxidation pathways for efficient chemical production
